NAA15
Organism: Homo sapiens
Identifier: Q9BXJ9
Protein name: N-alpha-acetyltransferase 15, NatA auxiliary subunit

Regulation collected from pathway and interaction resources:
AR (Androgen receptor) regulates transcription of NAA15 [HTRIdb; PMID 20610535]
E2F4 (Transcription factor E2F4) regulates transcription of NAA15 [HTRIdb; PMID 17531812]
HIF1A (Hypoxia-inducible factor 1-alpha) regulates transcription of NAA15 [HTRIdb; PMID 19828020]
Binding partners, no direction known: HYPK [HINT, HuRI, IntAct; PMID 29754825, 32042062, 33961781, 32296183]; NAA10 [BioGRID, HINT, HPRD, IntAct; PMID 21383206, 15496142, 19480662, 29754825, 32042062, 33961781]; NAA11 [HINT, HPRD, SPIKE; PMID 16638120, 33961781]; NAA50 [HINT, IntAct; PMID 16507339, 29754825, 32042062, 33961781]

Intercellular roles and location: intracellular